trans-1,2-Diphenylcyclobutane
KEGG compound C15449

## Properties
* Formula: C16H16
* Exact mass: 208.1252
* Mol weight: 208.2982

## Cross-references
* PubChem: 17396446
* ChEBI: 79947
* NIKKAJI: J259.518D
